Ortholog: Kyanoviridae DNA endonuclease V
KEGG ortholog K27508

[Functional classification]
  KEGG Orthology (KO) > Not Included in Pathway or Brite > Unclassified: genetic information processing > Viral proteins
